1,1-ethanediol (cpd32590) in ModelSEED biochemistry

formula C2H6O2, charge 0, mass 62.068; SMILES CC(O)O; InChIKey AZHSSKPUVBVXLK-UHFFFAOYSA-N

MetaCyc CPD-20501

Formed in:
- O2 + Ethanol + Reduced flavin <=> H2O + H+ + Flavin + 1,1-ethanediol (rxn42844)
Consumed in:
- 1,1-ethanediol => H2O + Acetaldehyde (rxn48347)